# Didecyldimethylammonium chloride
KEGG compound C15436
Also called: N-Decyl-N,N-dimethyl-1-decanaminium chloride

Properties:
  Formula: C22H48N. Cl
  Exact mass: 361.3475
  Mol weight: 362.07

Comment:
  Same as: D07822

Cross-references:
  CAS: 7173-51-5
  PubChem: 17396433
  ChEBI: 79935
  NIKKAJI: J231.523H
